Deacylation: reactions of human microbiome metabolites

Source: MiMeDB, the Microbial Metabolites Database

Reactions (main precursor => main product):
CL(14:1(9Z)/14:1(11Z)/14:1(9Z)/20:0) => 2-MLCL(14:1(9Z)/0:0/14:1(9Z)/20:0); enzyme: Cardiolipin-specific deacylase 1, mitochondrial; found in 2 microbes, among them Saccharomyces cerevisiae, Schizosaccharomyces pombe; source RHEA
CL(14:1(9Z)/14:1(11Z)/14:1(9Z)/20:1(11Z)) => 2-MLCL(14:1(9Z)/0:0/14:1(9Z)/20:1(11Z)); enzyme: Cardiolipin-specific deacylase 1, mitochondrial; found in 2 microbes, among them Saccharomyces cerevisiae, Schizosaccharomyces pombe; source RHEA
CL(14:1(9Z)/14:1(11Z)/14:1(9Z)/20:1(13Z)) => 2-MLCL(14:1(9Z)/20:1(13Z)/14:1(9Z)/0:0); enzyme: Cardiolipin-specific deacylase 1, mitochondrial; found in 2 microbes, among them Saccharomyces cerevisiae, Schizosaccharomyces pombe; source RHEA
CL(14:1(9Z)/14:1(11Z)/14:1(9Z)/22:0) => 2-MLCL(14:1(9Z)/0:0/14:1(9Z)/22:0); enzyme: Cardiolipin-specific deacylase 1, mitochondrial; found in 2 microbes, among them Saccharomyces cerevisiae, Schizosaccharomyces pombe; source RHEA
CL(14:1(9Z)/14:1(11Z)/14:1(9Z)/22:1(11Z)) => 2-MLCL(14:1(9Z)/0:0/14:1(9Z)/22:1(11Z)); enzyme: Cardiolipin-specific deacylase 1, mitochondrial; found in 2 microbes, among them Saccharomyces cerevisiae, Schizosaccharomyces pombe; source RHEA
CL(14:1(9Z)/14:1(11Z)/14:1(9Z)/22:1(9Z)) => 2-MLCL(14:1(9Z)/0:0/14:1(9Z)/22:1(9Z)); enzyme: Cardiolipin-specific deacylase 1, mitochondrial; found in 2 microbes, among them Saccharomyces cerevisiae, Schizosaccharomyces pombe; source RHEA
CL(14:1(9Z)/14:1(11Z)/14:1(9Z)/24:0) => 2-MLCL(14:1(9Z)/0:0/14:1(9Z)/24:0); enzyme: Cardiolipin-specific deacylase 1, mitochondrial; found in 2 microbes, among them Saccharomyces cerevisiae, Schizosaccharomyces pombe; source RHEA
CL(14:1(9Z)/14:1(11Z)/14:1(9Z)/24:1(11Z)) => 2-MLCL(14:1(9Z)/0:0/14:1(9Z)/24:1(11Z)); enzyme: Cardiolipin-specific deacylase 1, mitochondrial; found in 2 microbes, among them Saccharomyces cerevisiae, Schizosaccharomyces pombe; source RHEA
CL(14:1(9Z)/14:1(11Z)/14:1(9Z)/24:1(9Z)) => 2-MLCL(14:1(9Z)/0:0/14:1(9Z)/24:1(9Z)); enzyme: Cardiolipin-specific deacylase 1, mitochondrial; found in 2 microbes, among them Saccharomyces cerevisiae, Schizosaccharomyces pombe; source RHEA
CL(14:1(9Z)/14:1(11Z)/14:1(9Z)/26:0) => 2-MLCL(14:1(9Z)/0:0/14:1(9Z)/26:0); enzyme: Cardiolipin-specific deacylase 1, mitochondrial; found in 2 microbes, among them Saccharomyces cerevisiae, Schizosaccharomyces pombe; source RHEA
CL(14:1(9Z)/14:1(11Z)/14:1(9Z)/26:1(11Z)) => 2-MLCL(14:1(9Z)/0:0/14:1(9Z)/26:1(11Z)); enzyme: Cardiolipin-specific deacylase 1, mitochondrial; found in 2 microbes, among them Saccharomyces cerevisiae, Schizosaccharomyces pombe; source RHEA
CL(14:1(9Z)/14:1(11Z)/14:1(9Z)/28:0) => 2-MLCL(14:1(9Z)/0:0/14:1(9Z)/28:0); enzyme: Cardiolipin-specific deacylase 1, mitochondrial; found in 2 microbes, among them Saccharomyces cerevisiae, Schizosaccharomyces pombe; source RHEA
CL(14:1(9Z)/14:1(11Z)/14:1(9Z)/28:1(11Z)) => 2-MLCL(14:1(9Z)/0:0/14:1(9Z)/28:1(11Z)); enzyme: Cardiolipin-specific deacylase 1, mitochondrial; found in 2 microbes, among them Saccharomyces cerevisiae, Schizosaccharomyces pombe; source RHEA
CL(14:1(9Z)/14:1(11Z)/14:1(9Z)/30:0) => 2-MLCL(14:1(9Z)/0:0/14:1(9Z)/30:0); enzyme: Cardiolipin-specific deacylase 1, mitochondrial; found in 2 microbes, among them Saccharomyces cerevisiae, Schizosaccharomyces pombe; source RHEA
CL(14:1(9Z)/14:1(11Z)/15:0/23:1(11Z)) => 2-MLCL(14:1(9Z)/0:0/15:0/23:1(11Z)); enzyme: Cardiolipin-specific deacylase 1, mitochondrial; found in 2 microbes, among them Saccharomyces cerevisiae, Schizosaccharomyces pombe; source RHEA
CL(14:1(9Z)/14:1(11Z)/15:0/23:1(9Z)) => 2-MLCL(14:1(9Z)/0:0/15:0/23:1(9Z)); enzyme: Cardiolipin-specific deacylase 1, mitochondrial; found in 2 microbes, among them Saccharomyces cerevisiae, Schizosaccharomyces pombe; source RHEA
CL(14:1(9Z)/14:1(11Z)/15:0/25:0) => 2-MLCL(14:1(9Z)/0:0/15:0/25:0); enzyme: Cardiolipin-specific deacylase 1, mitochondrial; found in 2 microbes, among them Saccharomyces cerevisiae, Schizosaccharomyces pombe; source RHEA
CL(14:1(9Z)/14:1(11Z)/15:0/25:1(11Z)) => 2-MLCL(14:1(9Z)/0:0/15:0/25:1(11Z)); enzyme: Cardiolipin-specific deacylase 1, mitochondrial; found in 2 microbes, among them Saccharomyces cerevisiae, Schizosaccharomyces pombe; source RHEA
CL(14:1(9Z)/14:1(11Z)/15:0/25:1(9Z)) => 2-MLCL(14:1(9Z)/0:0/15:0/25:1(9Z)); enzyme: Cardiolipin-specific deacylase 1, mitochondrial; found in 2 microbes, among them Saccharomyces cerevisiae, Schizosaccharomyces pombe; source RHEA
CL(14:1(9Z)/14:1(11Z)/15:0/27:0) => 2-MLCL(14:1(9Z)/0:0/15:0/27:0); enzyme: Cardiolipin-specific deacylase 1, mitochondrial; found in 2 microbes, among them Saccharomyces cerevisiae, Schizosaccharomyces pombe; source RHEA
CL(14:1(9Z)/14:1(11Z)/15:0/27:1(11Z)) => 2-MLCL(14:1(9Z)/0:0/15:0/27:1(11Z)); enzyme: Cardiolipin-specific deacylase 1, mitochondrial; found in 2 microbes, among them Saccharomyces cerevisiae, Schizosaccharomyces pombe; source RHEA
CL(14:1(9Z)/14:1(11Z)/15:0/27:1(9Z)) => 2-MLCL(14:1(9Z)/0:0/15:0/27:1(9Z)); enzyme: Cardiolipin-specific deacylase 1, mitochondrial; found in 2 microbes, among them Saccharomyces cerevisiae, Schizosaccharomyces pombe; source RHEA
CL(14:1(9Z)/14:1(11Z)/15:0/29:0) => 2-MLCL(14:1(9Z)/0:0/15:0/29:0); enzyme: Cardiolipin-specific deacylase 1, mitochondrial; found in 2 microbes, among them Saccharomyces cerevisiae, Schizosaccharomyces pombe; source RHEA
CL(14:1(9Z)/14:1(11Z)/15:1(11Z)/23:1(11Z)) => 2-MLCL(14:1(9Z)/0:0/15:1(11Z)/23:1(11Z)); enzyme: Cardiolipin-specific deacylase 1, mitochondrial; found in 2 microbes, among them Saccharomyces cerevisiae, Schizosaccharomyces pombe; source RHEA
CL(14:1(9Z)/14:1(11Z)/15:1(11Z)/23:1(9Z)) => 2-MLCL(14:1(9Z)/0:0/15:1(11Z)/23:1(9Z)); enzyme: Cardiolipin-specific deacylase 1, mitochondrial; found in 2 microbes, among them Saccharomyces cerevisiae, Schizosaccharomyces pombe; source RHEA
CL(14:1(9Z)/14:1(11Z)/15:1(11Z)/25:0) => 2-MLCL(14:1(9Z)/0:0/15:1(11Z)/25:0); enzyme: Cardiolipin-specific deacylase 1, mitochondrial; found in 2 microbes, among them Saccharomyces cerevisiae, Schizosaccharomyces pombe; source RHEA
CL(14:1(9Z)/14:1(11Z)/15:1(11Z)/25:1(11Z)) => 2-MLCL(14:1(9Z)/0:0/15:1(11Z)/25:1(11Z)); enzyme: Cardiolipin-specific deacylase 1, mitochondrial; found in 2 microbes, among them Saccharomyces cerevisiae, Schizosaccharomyces pombe; source RHEA
CL(14:1(9Z)/14:1(11Z)/15:1(11Z)/25:1(9Z)) => 2-MLCL(14:1(9Z)/0:0/15:1(11Z)/25:1(9Z)); enzyme: Cardiolipin-specific deacylase 1, mitochondrial; found in 2 microbes, among them Saccharomyces cerevisiae, Schizosaccharomyces pombe; source RHEA
CL(14:1(9Z)/14:1(11Z)/15:1(11Z)/27:0) => 2-MLCL(14:1(9Z)/0:0/15:1(11Z)/27:0); enzyme: Cardiolipin-specific deacylase 1, mitochondrial; found in 2 microbes, among them Saccharomyces cerevisiae, Schizosaccharomyces pombe; source RHEA
CL(14:1(9Z)/14:1(11Z)/15:1(11Z)/27:1(11Z)) => 2-MLCL(14:1(9Z)/0:0/15:1(11Z)/27:1(11Z)); enzyme: Cardiolipin-specific deacylase 1, mitochondrial; found in 2 microbes, among them Saccharomyces cerevisiae, Schizosaccharomyces pombe; source RHEA
CL(14:1(9Z)/14:1(11Z)/15:1(11Z)/27:1(9Z)) => 2-MLCL(14:1(9Z)/0:0/15:1(11Z)/27:1(9Z)); enzyme: Cardiolipin-specific deacylase 1, mitochondrial; found in 2 microbes, among them Saccharomyces cerevisiae, Schizosaccharomyces pombe; source RHEA
CL(14:1(9Z)/14:1(11Z)/15:1(11Z)/29:0) => 2-MLCL(14:1(9Z)/0:0/15:1(11Z)/29:0); enzyme: Cardiolipin-specific deacylase 1, mitochondrial; found in 2 microbes, among them Saccharomyces cerevisiae, Schizosaccharomyces pombe; source RHEA
CL(14:1(9Z)/14:1(11Z)/15:1(9Z)/23:1(11Z)) => 2-MLCL(14:1(9Z)/0:0/15:1(9Z)/23:1(11Z)); enzyme: Cardiolipin-specific deacylase 1, mitochondrial; found in 2 microbes, among them Saccharomyces cerevisiae, Schizosaccharomyces pombe; source RHEA
CL(14:1(9Z)/14:1(11Z)/15:1(9Z)/23:1(9Z)) => 2-MLCL(14:1(9Z)/0:0/15:1(9Z)/23:1(9Z)); enzyme: Cardiolipin-specific deacylase 1, mitochondrial; found in 2 microbes, among them Saccharomyces cerevisiae, Schizosaccharomyces pombe; source RHEA
CL(14:1(9Z)/14:1(11Z)/15:1(9Z)/25:0) => 2-MLCL(14:1(9Z)/0:0/15:1(9Z)/25:0); enzyme: Cardiolipin-specific deacylase 1, mitochondrial; found in 2 microbes, among them Saccharomyces cerevisiae, Schizosaccharomyces pombe; source RHEA
CL(14:1(9Z)/14:1(11Z)/15:1(9Z)/25:1(11Z)) => 2-MLCL(14:1(9Z)/0:0/15:1(9Z)/25:1(11Z)); enzyme: Cardiolipin-specific deacylase 1, mitochondrial; found in 2 microbes, among them Saccharomyces cerevisiae, Schizosaccharomyces pombe; source RHEA
CL(14:1(9Z)/14:1(11Z)/15:1(9Z)/25:1(9Z)) => 2-MLCL(14:1(9Z)/0:0/15:1(9Z)/25:1(9Z)); enzyme: Cardiolipin-specific deacylase 1, mitochondrial; found in 2 microbes, among them Saccharomyces cerevisiae, Schizosaccharomyces pombe; source RHEA
CL(14:1(9Z)/14:1(11Z)/15:1(9Z)/27:0) => 2-MLCL(14:1(9Z)/0:0/15:1(9Z)/27:0); enzyme: Cardiolipin-specific deacylase 1, mitochondrial; found in 2 microbes, among them Saccharomyces cerevisiae, Schizosaccharomyces pombe; source RHEA
CL(14:1(9Z)/14:1(11Z)/15:1(9Z)/27:1(11Z)) => 2-MLCL(14:1(9Z)/0:0/15:1(9Z)/27:1(11Z)); enzyme: Cardiolipin-specific deacylase 1, mitochondrial; found in 2 microbes, among them Saccharomyces cerevisiae, Schizosaccharomyces pombe; source RHEA
CL(14:1(9Z)/14:1(11Z)/15:1(9Z)/27:1(9Z)) => 2-MLCL(14:1(9Z)/0:0/15:1(9Z)/27:1(9Z)); enzyme: Cardiolipin-specific deacylase 1, mitochondrial; found in 2 microbes, among them Saccharomyces cerevisiae, Schizosaccharomyces pombe; source RHEA
CL(14:1(9Z)/14:1(11Z)/15:1(9Z)/29:0) => 2-MLCL(14:1(9Z)/0:0/15:1(9Z)/29:0); enzyme: Cardiolipin-specific deacylase 1, mitochondrial; found in 2 microbes, among them Saccharomyces cerevisiae, Schizosaccharomyces pombe; source RHEA
CL(14:1(9Z)/14:1(11Z)/16:0/16:1(11Z)) => 2-MLCL(14:1(9Z)/0:0/16:0/16:1(11Z)); enzyme: Cardiolipin-specific deacylase 1, mitochondrial; found in 2 microbes, among them Saccharomyces cerevisiae, Schizosaccharomyces pombe; source RHEA
CL(14:1(9Z)/14:1(11Z)/16:0/16:1(9Z)) => 2-MLCL(14:1(9Z)/0:0/16:0/16:1(9Z)); enzyme: Cardiolipin-specific deacylase 1, mitochondrial; found in 2 microbes, among them Saccharomyces cerevisiae, Schizosaccharomyces pombe; source RHEA
CL(14:1(9Z)/14:1(11Z)/16:0/18:0) => 2-MLCL(14:1(9Z)/0:0/16:0/18:0); enzyme: Cardiolipin-specific deacylase 1, mitochondrial; found in 2 microbes, among them Saccharomyces cerevisiae, Schizosaccharomyces pombe; source RHEA
CL(14:1(9Z)/14:1(11Z)/16:0/18:1(11Z)) => 2-MLCL(14:1(9Z)/0:0/16:0/18:1(11Z)); enzyme: Cardiolipin-specific deacylase 1, mitochondrial; found in 2 microbes, among them Saccharomyces cerevisiae, Schizosaccharomyces pombe; source RHEA
CL(14:1(9Z)/14:1(11Z)/16:0/18:1(9Z)) => 2-MLCL(14:1(9Z)/0:0/16:0/18:1(9Z)); enzyme: Cardiolipin-specific deacylase 1, mitochondrial; found in 2 microbes, among them Saccharomyces cerevisiae, Schizosaccharomyces pombe; source RHEA
CL(14:1(9Z)/14:1(11Z)/16:0/20:0) => 2-MLCL(14:1(9Z)/0:0/16:0/20:0); enzyme: Cardiolipin-specific deacylase 1, mitochondrial; found in 2 microbes, among them Saccharomyces cerevisiae, Schizosaccharomyces pombe; source RHEA
CL(14:1(9Z)/14:1(11Z)/16:0/20:1(11Z)) => 2-MLCL(14:1(9Z)/0:0/16:0/20:1(11Z)); enzyme: Cardiolipin-specific deacylase 1, mitochondrial; found in 2 microbes, among them Saccharomyces cerevisiae, Schizosaccharomyces pombe; source RHEA
CL(14:1(9Z)/14:1(11Z)/16:0/20:1(13Z)) => 2-MLCL(14:1(9Z)/0:0/16:0/20:1(13Z)); enzyme: Cardiolipin-specific deacylase 1, mitochondrial; found in 2 microbes, among them Saccharomyces cerevisiae, Schizosaccharomyces pombe; source RHEA
CL(14:1(9Z)/14:1(11Z)/16:0/22:0) => 2-MLCL(14:1(9Z)/0:0/16:0/22:0); enzyme: Cardiolipin-specific deacylase 1, mitochondrial; found in 2 microbes, among them Saccharomyces cerevisiae, Schizosaccharomyces pombe; source RHEA
CL(14:1(9Z)/14:1(11Z)/16:1(9Z)/18:0) => 2-MLCL(14:1(9Z)/0:0/16:1(9Z)/18:0); enzyme: Cardiolipin-specific deacylase 1, mitochondrial; found in 2 microbes, among them Saccharomyces cerevisiae, Schizosaccharomyces pombe; source RHEA
CL(14:1(9Z)/14:1(11Z)/16:1(9Z)/18:1(11Z)) => 2-MLCL(14:1(9Z)/0:0/16:1(9Z)/18:1(11Z)); enzyme: Cardiolipin-specific deacylase 1, mitochondrial; found in 2 microbes, among them Saccharomyces cerevisiae, Schizosaccharomyces pombe; source RHEA
CL(14:1(9Z)/14:1(11Z)/16:1(9Z)/18:1(9Z)) => 2-MLCL(14:1(9Z)/0:0/16:1(9Z)/18:1(9Z)); enzyme: Cardiolipin-specific deacylase 1, mitochondrial; found in 2 microbes, among them Saccharomyces cerevisiae, Schizosaccharomyces pombe; source RHEA
CL(14:1(9Z)/14:1(11Z)/16:1(9Z)/20:0) => 2-MLCL(14:1(9Z)/0:0/16:1(9Z)/20:0); enzyme: Cardiolipin-specific deacylase 1, mitochondrial; found in 2 microbes, among them Saccharomyces cerevisiae, Schizosaccharomyces pombe; source RHEA
CL(14:1(9Z)/14:1(11Z)/16:1(9Z)/20:1(11Z)) => 2-MLCL(14:1(9Z)/0:0/16:1(9Z)/20:1(11Z)); enzyme: Cardiolipin-specific deacylase 1, mitochondrial; found in 2 microbes, among them Saccharomyces cerevisiae, Schizosaccharomyces pombe; source RHEA
CL(14:1(9Z)/14:1(11Z)/16:1(9Z)/20:1(13Z)) => 2-MLCL(14:1(9Z)/0:0/16:1(9Z)/20:1(13Z)); enzyme: Cardiolipin-specific deacylase 1, mitochondrial; found in 2 microbes, among them Saccharomyces cerevisiae, Schizosaccharomyces pombe; source RHEA
CL(14:1(9Z)/14:1(11Z)/16:1(9Z)/22:0) => 2-MLCL(14:1(9Z)/0:0/16:1(9Z)/22:0); enzyme: Cardiolipin-specific deacylase 1, mitochondrial; found in 2 microbes, among them Saccharomyces cerevisiae, Schizosaccharomyces pombe; source RHEA
CL(14:1(9Z)/14:1(11Z)/16:1(9Z)/22:1(11Z)) => 2-MLCL(14:1(9Z)/0:0/16:1(9Z)/22:1(11Z)); enzyme: Cardiolipin-specific deacylase 1, mitochondrial; found in 2 microbes, among them Saccharomyces cerevisiae, Schizosaccharomyces pombe; source RHEA
CL(14:1(9Z)/14:1(11Z)/16:1(9Z)/22:1(9Z)) => 2-MLCL(14:1(9Z)/0:0/16:1(9Z)/22:1(9Z)); enzyme: Cardiolipin-specific deacylase 1, mitochondrial; found in 2 microbes, among them Saccharomyces cerevisiae, Schizosaccharomyces pombe; source RHEA
CL(14:1(9Z)/14:1(11Z)/16:1(9Z)/24:0) => 2-MLCL(14:1(9Z)/0:0/16:1(9Z)/24:0); enzyme: Cardiolipin-specific deacylase 1, mitochondrial; found in 2 microbes, among them Saccharomyces cerevisiae, Schizosaccharomyces pombe; source RHEA
CL(14:1(9Z)/14:1(11Z)/16:1(9Z)/24:1(11Z)) => 2-MLCL(14:1(9Z)/0:0/16:1(9Z)/24:1(11Z)); enzyme: Cardiolipin-specific deacylase 1, mitochondrial; found in 2 microbes, among them Saccharomyces cerevisiae, Schizosaccharomyces pombe; source RHEA
CL(14:1(9Z)/14:1(11Z)/16:1(9Z)/24:1(9Z)) => 2-MLCL(14:1(9Z)/0:0/16:1(9Z)/24:1(9Z)); enzyme: Cardiolipin-specific deacylase 1, mitochondrial; found in 2 microbes, among them Saccharomyces cerevisiae, Schizosaccharomyces pombe; source RHEA
CL(14:1(9Z)/14:1(11Z)/16:1(9Z)/26:0) => 2-MLCL(14:1(9Z)/0:0/16:1(9Z)/26:0); enzyme: Cardiolipin-specific deacylase 1, mitochondrial; found in 2 microbes, among them Saccharomyces cerevisiae, Schizosaccharomyces pombe; source RHEA
CL(14:1(9Z)/14:1(11Z)/16:1(9Z)/26:1(11Z)) => 2-MLCL(14:1(9Z)/0:0/16:1(9Z)/26:1(11Z)); enzyme: Cardiolipin-specific deacylase 1, mitochondrial; found in 2 microbes, among them Saccharomyces cerevisiae, Schizosaccharomyces pombe; source RHEA
CL(14:1(9Z)/14:1(11Z)/16:1(9Z)/28:0) => 2-MLCL(14:1(9Z)/0:0/16:1(9Z)/28:0); enzyme: Cardiolipin-specific deacylase 1, mitochondrial; found in 2 microbes, among them Saccharomyces cerevisiae, Schizosaccharomyces pombe; source RHEA
CL(14:1(9Z)/14:1(11Z)/16:1(9Z)/28:1(11Z)) => 2-MLCL(14:1(9Z)/0:0/16:1(9Z)/28:1(11Z)); enzyme: Cardiolipin-specific deacylase 1, mitochondrial; found in 2 microbes, among them Saccharomyces cerevisiae, Schizosaccharomyces pombe; source RHEA
CL(14:1(9Z)/14:1(11Z)/18:0/18:1(11Z)) => 2-MLCL(14:1(9Z)/0:0/18:0/18:1(11Z)); enzyme: Cardiolipin-specific deacylase 1, mitochondrial; found in 2 microbes, among them Saccharomyces cerevisiae, Schizosaccharomyces pombe; source RHEA
CL(14:1(9Z)/14:1(11Z)/18:0/18:1(9Z)) => 2-MLCL(14:1(9Z)/0:0/18:0/18:1(9Z)); enzyme: Cardiolipin-specific deacylase 1, mitochondrial; found in 2 microbes, among them Saccharomyces cerevisiae, Schizosaccharomyces pombe; source RHEA
CL(14:1(9Z)/14:1(11Z)/18:0/20:0) => 2-MLCL(14:1(9Z)/0:0/18:0/20:0); enzyme: Cardiolipin-specific deacylase 1, mitochondrial; found in 2 microbes, among them Saccharomyces cerevisiae, Schizosaccharomyces pombe; source RHEA
CL(14:1(9Z)/14:1(11Z)/18:0/20:1(11Z)) => 2-MLCL(14:1(9Z)/0:0/18:0/20:1(11Z)); enzyme: Cardiolipin-specific deacylase 1, mitochondrial; found in 2 microbes, among them Saccharomyces cerevisiae, Schizosaccharomyces pombe; source RHEA
CL(14:1(9Z)/14:1(11Z)/18:0/20:1(13Z)) => 2-MLCL(14:1(9Z)/0:0/18:0/20:1(13Z)); enzyme: Cardiolipin-specific deacylase 1, mitochondrial; found in 2 microbes, among them Saccharomyces cerevisiae, Schizosaccharomyces pombe; source RHEA
CL(14:1(9Z)/14:1(11Z)/18:0/22:0) => 2-MLCL(14:1(9Z)/0:0/18:0/22:0); enzyme: Cardiolipin-specific deacylase 1, mitochondrial; found in 2 microbes, among them Saccharomyces cerevisiae, Schizosaccharomyces pombe; source RHEA
CL(14:1(9Z)/14:1(11Z)/18:0/22:1(11Z)) => 2-MLCL(14:1(9Z)/0:0/18:0/22:1(11Z)); enzyme: Cardiolipin-specific deacylase 1, mitochondrial; found in 2 microbes, among them Saccharomyces cerevisiae, Schizosaccharomyces pombe; source RHEA
CL(14:1(9Z)/14:1(11Z)/18:0/22:1(9Z)) => 2-MLCL(14:1(9Z)/0:0/18:0/22:1(9Z)); enzyme: Cardiolipin-specific deacylase 1, mitochondrial; found in 2 microbes, among them Saccharomyces cerevisiae, Schizosaccharomyces pombe; source RHEA
CL(14:1(9Z)/14:1(11Z)/18:0/24:0) => 2-MLCL(14:1(9Z)/0:0/18:0/24:0); enzyme: Cardiolipin-specific deacylase 1, mitochondrial; found in 2 microbes, among them Saccharomyces cerevisiae, Schizosaccharomyces pombe; source RHEA
CL(14:1(9Z)/14:1(11Z)/18:0/24:1(11Z)) => 2-MLCL(14:1(9Z)/0:0/18:0/24:1(11Z)); enzyme: Cardiolipin-specific deacylase 1, mitochondrial; found in 2 microbes, among them Saccharomyces cerevisiae, Schizosaccharomyces pombe; source RHEA
CL(14:1(9Z)/14:1(11Z)/18:0/24:1(9Z)) => 2-MLCL(14:1(9Z)/0:0/18:0/24:1(9Z)); enzyme: Cardiolipin-specific deacylase 1, mitochondrial; found in 2 microbes, among them Saccharomyces cerevisiae, Schizosaccharomyces pombe; source RHEA
CL(14:1(9Z)/14:1(11Z)/18:0/26:0) => 2-MLCL(14:1(9Z)/0:0/18:0/26:0); enzyme: Cardiolipin-specific deacylase 1, mitochondrial; found in 2 microbes, among them Saccharomyces cerevisiae, Schizosaccharomyces pombe; source RHEA
CL(14:1(9Z)/14:1(11Z)/18:0/26:1(11Z)) => 2-MLCL(14:1(9Z)/0:0/18:0/26:1(11Z)); enzyme: Cardiolipin-specific deacylase 1, mitochondrial; found in 2 microbes, among them Saccharomyces cerevisiae, Schizosaccharomyces pombe; source RHEA
CL(14:1(9Z)/14:1(11Z)/18:1(11Z)/20:0) => 2-MLCL(14:1(9Z)/0:0/18:1(11Z)/20:0); enzyme: Cardiolipin-specific deacylase 1, mitochondrial; found in 2 microbes, among them Saccharomyces cerevisiae, Schizosaccharomyces pombe; source RHEA